Organism: Homo sapiens
Source: PanglaoDB, cell type

Members (137):
1. AGER, AGR2, ALOX15, ANLN, ANPEP, APOA1, AQP3, BMI1, BOK, BRCA1, CCL20, CD2, CD24, CDH1, CDH3, CDKL1, CDKN2A, CDKN3, CEACAM1, CEACAM5, CKAP2, CKAP2L, CLDN1, CRYBA1, CTSE, CXCL10, CXCL17, CXCL8, DEFB1, DGAT2, DKK3, DLX5, ECT2, EHF, ELF3, EMILIN2, EPCAM, EXO1, F5, FERMT1, FMO5, FOXA1, FZD6, GABRP, GATA2, GGT1, GPA33, GUCA2A, HBEGF, HIRIP3
2. HMMR, ICAM1, IFI16, IL1R1, INCENP, ITGA1, ITGA2, ITGA4, ITGA5, ITGAL, ITGB4, ITPR2, IVL, KIF15, KIF20B, KIF23, KLK1, KLK10, KLK3, KNL1, KRT1, KRT13, KRT14, KRT15, KRT16, KRT2, KRT3, KRT5, KRT7, KRT72, LGALS4, LTF, LYPD8, MECOM, MSX1, MUC1, MUC13, MUC16, MUC17, MUC3A, MUC5AC, NKD1, NRP2, OCLN, P04918, P2RX7, P97805, PAQR5, PGR, PHGR1
3. PIGR, PLA2G4A, PLEKHS1, PRC1, PRG4, PROM1, PSCA, Q8BZ89, Q9CQK8, Q9ERQ3, RAI14, RNF128, SCGB1A1, SCNN1A, SCNN1B, SCNN1D, SCNN1G, SEC23B, SELENBP1, SFN, SFRP5, SI, SLC25A48, SLC46A2, SPRR1B, SPTSSB, ST6GAL1, SYCN, THRSP, TM4SF20, TP63, TSPAN1, TSPAN8, TSTD1, TTR, VSIG2, ZFP42

Category: Epithelial cells